ketoreductase  (Ketoreductase, SLINC_6892, UniProt A0A1B1MKH3)

Organism: Bacteria

Reactions catalysed
Ureidopropionic acid + NADPH + Hydrogen Ion <=> C-9 Reduced nonaketamide + NADP + Nonaketamide monocyclic intermediate
18-Carbamoyl-3,5,7,9,11,13,15,17-octaoxooctadecanoyl-[acp]  + NADPH + Hydrogen Ion <=> C-9 Reduced nonaketamide + NADP
7,9,12-Decaketide intermediate 1 <=> 7,9,12-Decaketide intermediate 2
	 3,5,7,9,11,13,15-Heptaoxo-hexadecanoyl-[acp] <=> 7,9,12-Octaketide intermediate 1 + 7,9,12-Octaketide intermediate 2 + 7,9,12-Octaketide intermediate 3
	 3,5,7,9,11,13,15-Heptaoxo-hexadecanoyl-[acp] <=> 7,9,12-Octaketide intermediate 1
	 3,5,7,9,11,13,15-Heptaoxo-hexadecanoyl-[acp] <=> N-Acetylmuramoyl-L-alanyl-D-glutamyl-L-lysyl-D-alanyl-D-alanine-diphosphoundecaprenyl-N-acetylglucosamine
	 3,5,7,9,11,13,15-Heptaoxo-hexadecanoyl-[acp] <=>  7,9,12-Octaketide intermediate 1
7,9,12-Octaketide intermediate 1  + NADPH + Hydrogen Ion <=> 7,9,12-Octaketide intermediate 2 
7,9,12-Octaketide intermediate 1 + NADPH + Hydrogen Ion <=> 7,9,12-Octaketide intermediate 2 + NADP
7,9,12-Decaketide intermediate 1 + NADPH + Hydrogen Ion <=> 7,9,12-Decaketide intermediate 2 + NADP

Transport
	 3,5,7,9,11,13,15-Heptaoxo-hexadecanoyl-[acp] [Cytoplasm] <=> 7,9,12-Octaketide intermediate 1 [Cytoplasm] + 7,9,12-Octaketide intermediate 2 [Cytoplasm] + 7,9,12-Octaketide intermediate 3 [Cytoplasm] + Octaketide bicyclic intermediate [Cytoplasm]; enzyme in Cytoplasm